Pathway figure: Example pathway expansion showcase for the biosynthesis of the natural product staurosporine
Paper: Expanding biochemical knowledge and illuminating metabolic dark matter with ATLASx. Homa MohammadiPeyhani, et al. Nat Commun. 2022;13:1560. PMC8943196, F4

Caption: a Visual representation of the biosynthesis pathway from tryptophan to staurosporine (obtained from KEGG, steps numbered in bold black) has been expanded for one generation around the native intermediates. b The molecular structure of staurosporine. c Network of potential staurosporine biochemistry expanded four generations around the target compound. The size of each compound nodes decreases with each generation. When no compound is indicated, the LCSB compound ID is provided.
